BCL6 (Homo sapiens): relations recorded in PhosphoSitePlus

BCL6 has its phosphorylation controlled by MAPK1 [PMID 9649500, 20363803, 21552520, 22424773, 22617229, 23186163 and 9 more]; MAPK3 [PMID 9649500, 20363803, 21552520, 22424773, 22617229, 23186163 and 9 more].